# Cefapirin (BAN)
KEGG drug D07636
Also called: Cephapirin; Metricure (TN)

Properties:
  Formula: C17H17N3O6S2
  Exact mass: 423.0559
  Mol weight: 423.47

Efficacy:
  Antibacterial, Cell wall biosynthesis inhibitor

Targets:
  penicillin binding protein

Pathways of the targets:
  Peptidoglycan biosynthesis (ko00550)

Class:
  Antibacterial
  DG01710  beta-Lactam antibiotic
  DG01714  Cephalosporin skeleton group
  DG01488  Cephem
  DG01774  First-generation cephalosporin

Classification:
  Anatomical Therapeutic Chemical (ATC) classification > J ANTIINFECTIVES FOR SYSTEMIC USE > J01 ANTIBACTERIALS FOR SYSTEMIC USE > J01D OTHER BETA-LACTAM ANTIBACTERIALS > J01DB First-generation cephalosporins > J01DB08 Cefapirin
  Drug groups > Antibacterial > DG01710  beta-Lactam antibiotic > DG01714  Cephalosporin skeleton group > DG01488  Cephem > DG00553  cephapirin
  Drug groups > Antibacterial > DG01774  First-generation cephalosporin > DG00553  cephapirin
  Antimicrobials > Antibacterials > Cell wall biosynthesis inhibitor, beta-lactam > First-generation cephalosporin

Comment:
  Same as: C06896
  ATC code: J01DB08
  Chemical structure group: DG00553

Cross-references:
  CAS: 21593-23-7
  PubChem: 51091940
  LigandBox: D07636
  NIKKAJI: J11.255K
